Organism: Homo sapiens
General function: Involved in cellular metabolic process
Specific function: Catalyzes the exchange of eukaryotic initiation factor 2-bound GDP for GTP
Domains: IF-2B (PF01008)

## Associated metabolites
Guanosine triphosphate

## Gene Ontology
Process: cellular metabolic process; metabolic process

## References
PMID 15489334, PMID 10931946, PMID 18669648, PMID 19690332, PMID 18691976, PMID 19413330, PMID 19007248, PMID 11835386, PMID 12707859

Protein: Translation initiation factor eIF-2B subunit delta (gene EIF2B4, UniProt Q9UI10, HMDBP08376, locus 2p23.3); also called eIF-2B GDP-GTP exchange factor subunit delta